MNXR167840: reaction in the MetaNetX namespace

Reaction: (9Z,12Z)-octadecadienoate + H(+) + glycerol = 1-(9Z,12Z-octadecadienoyl)-sn-glycerol + H2O
Mass and charge balanced.
Compounds:
- (9Z,12Z)-octadecadienoate (MNXM1108069; chebi:30245), C18H31O2, charge -1, SMILES CCCCC/C=C\C/C=C\CCCCCCCC(=O)[O-]
- H(+) (MNXM1; mnx:PROTON), H, charge 1, SMILES [H+]
- glycerol (MNXM89612; chebi:17754), C3H8O3, charge 0, SMILES OCC(O)CO
- 1-(9Z,12Z-octadecadienoyl)-sn-glycerol (MNXM62046; chebi:75561), C21H38O4, charge 0, SMILES CCCCC/C=C\C/C=C\CCCCCCCC(=O)OC[C@@H](O)CO
- H2O (WATER; mnx:WATER), H2O, charge 0, SMILES [H]O[H]

The same reaction in each source database:
- Rhea 40603: 1-(9Z,12Z-octadecadienoyl)-sn-glycerol + H2O = (9Z,12Z)-octadecadienoate + glycerol + H(+)
- Rhea 48428: 1-(9Z,12Z-octadecadienoyl)-glycerol + H2O = (9Z,12Z)-octadecadienoate + glycerol + H(+)
